Compound: Avenanthramide A
KEGG compound C08472
Also called: 5-Hydroxy-2-[(2E)-3-(4-hydroxyphenyl)prop-2-enamido]benzoate

[Properties]
  Formula: C16H13NO5
  Exact mass: 299.0794
  Mol weight: 299.28

[Reactions]
  p-Coumaroyl-CoA + 5-Hydroxyanthranilate <=> Avenanthramide A + CoA (R12736, EC 2.3.1.302)

[Cross-references]
  CAS: 108605-70-5
  PubChem: 10665
  ChEBI: 2939
  KNApSAcK: C00001527
  J-GLOBAL: J704.944G
